Caprolactam degradation in Corynebacterium striatum
Subsystem of iCstrKCNa01FB23 (BioModels MODEL2304270005), a genome-scale metabolic model of Corynebacterium striatum. It holds 1 reaction.

1. 3-hydroxyadipyl-CoA dehydrogenase (NAD+), EC 1.1.1.35
   (3S)-3-Hydroxyadipyl-CoA + NAD+ <=> H+ + NADH + 3-Oxoadipyl-CoA  (cytosol)
   Rhea 34851, 34852; KEGG R06941; MetaNetX MNXR60328